2 reactions in ModelSEED biochemistry, ordered through shared intermediates.

1. RXN-7541.c (rxn24304): Uracil + O-Acetyl-L-serine <=> Acetate + H+ + willardiine. EC 2.5.1.53
2. RXN-7543.c (rxn24305): Uracil + O-Acetyl-L-serine <=> Acetate + H+ + Isowillardiine. EC 2.5.1.53

Name of this MetaCyc pathway: willardiine and isowillardiine biosynthesis
Classes: Non protein Amino Acid Biosynthesis; Nitrogen-Containing Secondary Compound Biosynthesis; Secondary Metabolite Biosynthesis